Dipyridamole
Rattus norvegicus, Comparative Toxicogenomics Database, MeSH D004176

Dipyridamole results in increased expression of protein:
- Adora3 (PMID 17101059)
- Hmox1 (PMID 19356721)
- Lep (PMID 10746648)
- Nos2 (PMID 12271277)

Dipyridamole results in decreased expression of protein:
- Enpp1 (PMID 21414308)
- Th (PMID 17568153)

Dipyridamole results in increased activity of protein:
- Casp1 (PMID 21832250)

Dipyridamole results in decreased expression of mRNA:
- Col1a1 (PMID 12271277)

Dipyridamole results in increased phosphorylation of protein:
- Dusp1 (PMID 19356721)

Dipyridamole results in increased expression of mRNA:
- Nos2 (PMID 8904084)

Interactions in context:
- Dipyridamole inhibits the reaction [Lipopolysaccharides results in increased expression of CCL2 protein] (PMID 20940016)
- tin protoporphyrin IX inhibits the reaction [Dipyridamole inhibits the reaction [Lipopolysaccharides results in increased expression of CCL2 protein]] (PMID 20940016)
- DUSP1 mRNA affects the reaction [Dipyridamole inhibits the reaction [cobaltous chloride results in increased expression of SPP1 protein]] (PMID 19356721)
- HMOX1 mRNA affects the reaction [Dipyridamole results in increased phosphorylation of DUSP1 protein] (PMID 19356721)
- 1,3-dipropyl-8-cyclopentylxanthine inhibits the reaction [Dipyridamole results in increased expression of LEP protein] (PMID 10746648)
- Dipyridamole inhibits the reaction [Lipopolysaccharides results in increased expression of PTGS2 protein] (PMID 20940016)
- tin protoporphyrin IX inhibits the reaction [Dipyridamole inhibits the reaction [Lipopolysaccharides results in increased expression of PTGS2 protein]] (PMID 20940016)
- Dinitrochlorobenzene inhibits the reaction [Dipyridamole inhibits the reaction [Glucose results in increased secretion of SPP1 protein]] (PMID 20453393)
- Dipyridamole inhibits the reaction [cobaltous chloride results in increased expression of SPP1 protein] (PMID 19356721)
- Dipyridamole inhibits the reaction [Glucose results in increased expression of SPP1 mRNA] (PMID 20453393)
- Dipyridamole inhibits the reaction [Glucose results in increased secretion of SPP1 protein] (PMID 20453393)
- KT 5823 inhibits the reaction [Dipyridamole inhibits the reaction [Glucose results in increased secretion of SPP1 protein]] (PMID 20453393)
- N-(2-(4-bromocinnamylamino)ethyl)-5-isoquinolinesulfonamide inhibits the reaction [Dipyridamole inhibits the reaction [Glucose results in increased secretion of SPP1 protein]] (PMID 20453393)
- tin protoporphyrin IX inhibits the reaction [Dipyridamole inhibits the reaction [cobaltous chloride results in increased expression of SPP1 protein]] (PMID 19356721)
- Dipyridamole inhibits the reaction [Glucose results in decreased expression of TXN1 protein] (PMID 20453393)
- KT 5823 inhibits the reaction [Dipyridamole inhibits the reaction [Glucose results in decreased expression of TXN1 protein]] (PMID 20453393)
- N-(2-(4-bromocinnamylamino)ethyl)-5-isoquinolinesulfonamide inhibits the reaction [Dipyridamole inhibits the reaction [Glucose results in decreased expression of TXN1 protein]] (PMID 20453393)

Effects on cell and tissue processes:
- Dipyridamole inhibits the reaction [Cytarabine results in increased apoptotic process], in Cerebral Cortex, Cells, Cultured (PMID 11461962)
- Dipyridamole promotes the reaction [Amlodipine results in decreased cell death], in Brain, Neurons, Cells, Cultured (PMID 15127885)
- Dipyridamole promotes the reaction [Carvedilol results in decreased cell death], in Brain, Neurons, Cells, Cultured (PMID 15127885)
- Dipyridamole results in decreased cell death, in Brain, Neurons, Cells, Cultured (PMID 15127885)
- Dipyridamole results in increased detection of oxidative stress, in Liver (PMID 24486436)
- Dipyridamole results in decreased gluconeogenesis, in Hepatocytes (PMID 14577594)
- Dipyridamole results in increased regulation of heart rate, in Heart (PMID 3159664)
- Dipyridamole inhibits the reaction [Carbon Dioxide deficiency results in increased vasoconstriction], in Cerebral Cortex, Arterioles (PMID 3142892)
- Dipyridamole promotes the reaction [Oxygen deficiency results in increased vasodilation], in Brain, Arterioles (PMID 8436613)
- Dipyridamole results in increased vasodilation, in Blood Vessels (PMID 3159664)
- Dipyridamole results in increased vasodilation, in Brain, Arterioles (PMID 8436613)
- Theophylline inhibits the reaction [Dipyridamole promotes the reaction [Oxygen deficiency results in increased vasodilation]], in Brain, Arterioles (PMID 8436613)
